Leucine
Mus musculus, Comparative Toxicogenomics Database, MeSH D007930

Interactions in context:
- Leucine inhibits the reaction [alpinetin promotes the reaction [Dextran Sulfate results in increased expression of ATG5 mRNA]] (PMID 31676321)
- Leucine inhibits the reaction [alpinetin promotes the reaction [Dextran Sulfate results in increased expression of ATG7 mRNA]] (PMID 31676321)
- Leucine inhibits the reaction [[Dextran Sulfate co-treated with alpinetin] results in increased expression of BECN1 protein] (PMID 31676321)
- Leucine inhibits the reaction [alpinetin inhibits the reaction [Dextran Sulfate results in increased cleavage of CASP3 protein]] (PMID 31676321)
- Leucine inhibits the reaction [[Dextran Sulfate co-treated with alpinetin] results in increased expression of and results in increased lipidation of MAP1LC3B protein] (PMID 31676321)
- Leucine inhibits the reaction [alpinetin inhibits the reaction [Dextran Sulfate results in increased activity of MPO protein]] (PMID 31676321)
- Leucine inhibits the reaction [[Dextran Sulfate co-treated with alpinetin] results in decreased expression of SQSTM1 protein] (PMID 31676321)

Effects on cell and tissue processes:
- [Dietary Fats affects amino acid biosynthetic process] which results in decreased abundance of Leucine, in Serum (PMID 33070067)
- [endosulfan sulfate affects amino acid biosynthetic process] which results in decreased abundance of Leucine, in Serum (PMID 33070067)
- [penconazole affects amino acid biosynthetic process] which results in increased abundance of Leucine, in Liver (PMID 31733957)
- [Benzene affects amino acid metabolic process] which results in decreased abundance of Leucine, in Serum (PMID 38866309)
- [bisphenol A affects amino acid metabolic process] which results in decreased abundance of Leucine, in Plasma (PMID 36432690)
- [[bisphenol A co-treated with Resveratrol co-treated with Corn Oil] affects amino acid metabolic process] which results in decreased abundance of Leucine, in Plasma (PMID 36432690)
- [Dextran Sulfate affects amino acid metabolic process] which results in increased abundance of Leucine, in Colon (PMID 37385329)
- [Doxorubicin affects amino acid metabolic process] which results in increased abundance of Leucine, in Heart (PMID 36100043)
- [lipopolysaccharide, Escherichia coli O111 B4 affects amino acid metabolic process] which results in increased abundance of Leucine, in Colon (PMID 38729284)
- Metformin inhibits the reaction [[[sodium arsenate results in increased abundance of Arsenic] which affects amino acid metabolic process] which results in decreased abundance of Leucine], in Plasma (PMID 37759824)
- [Pregnenolone Carbonitrile affects amino acid metabolic process] which results in decreased abundance of Leucine, in Serum (PMID 38971454)
- Resveratrol inhibits the reaction [[[sodium arsenate results in increased abundance of Arsenic] which affects amino acid metabolic process] which results in decreased abundance of Leucine], in Plasma (PMID 37759824)
- [[sodium arsenate results in increased abundance of Arsenic] which affects amino acid metabolic process] which results in decreased abundance of Leucine, in Plasma (PMID 37759824)
- [Tetrachlorodibenzodioxin affects amino acid metabolic process] which results in decreased abundance of Leucine, in Liver (PMID 38013089)
- [[Vehicle Emissions results in increased abundance of Particulate Matter] which affects amino acid metabolic process] which results in decreased abundance of Leucine, in Myocytes, Cardiac, Cell Line (PMID 36246901)
- Leucine inhibits the reaction [alpinetin inhibits the reaction [Dextran Sulfate results in increased apoptotic process]], in Intestines, Epithelial Cells (PMID 31676321)
- Leucine inhibits the reaction [Sirolimus results in decreased cellular metabolic process], in Skin, Cell Line, Tumor (PMID 31310755)
- [bisphenol S affects cellular response to xenobiotic stimulus] which results in increased abundance of Leucine, in Liver (PMID 30145421)
- [decabromodiphenyl ethane affects leucine metabolic process] which results in increased abundance of Leucine, in Liver (PMID 35817173)
- [Endosulfan affects leucine metabolic process] which results in decreased abundance of Leucine, in Serum (PMID 30502743)
- [endosulfan sulfate affects leucine metabolic process] which results in decreased abundance of Leucine, in Serum (PMID 30502743)
- [[Vehicle Emissions results in increased abundance of Particulate Matter] which affects neurotransmitter metabolic process] which results in decreased abundance of Leucine, in Frontal Lobe (PMID 38056096)
- [diosbulbin B results in increased response to chemical] which results in decreased abundance of Leucine, in Liver (PMID 32148032)
